ASB16: pathway-derived functional interactions
Reactome functional interaction network. Organism: Homo sapiens.

- ASB16 is acted on by [catalysis] COPS2, COPS3, COPS4, COPS5, COPS6, COPS7A, COPS7B, COPS8, GPS1.
- ASB16 is functionally linked, without direction, to [same complex, shared input] CAND1, CCDC22, COMMD1, DCUN1D1, NEDD8, UBE2F.
- ASB16 is functionally linked, without direction, to [same complex] CUL5, ELOB, ELOC, RNF7.